Oxidative phosphorylation in Rhizobium etli (strain ATCC 51251 / DSM 11541 / JCM 21823 / NBRC 15573 / CFN 42)

Class: Energy metabolism

Member: Cbb3-type cytochrome c oxidase subunit FixP, gene fixP (RHE_PD00293), UniProt Q8KLH5
  Cofactors: heme c
  Location: Cell inner membrane; Single-pass membrane protein
  Function: C-type cytochrome. Part of the cbb3-type cytochrome c oxidase complex. FixP subunit is required for transferring electrons from donor cytochrome c via its heme groups to FixO subunit. From there, electrons are shuttled to the catalytic binuclear center of FixN subunit where oxygen reduction takes place. The complex also functions as a proton pump.
  Evidence for the pathway: by similarity
